# OpuC ABC transporter, periplasmic substrate-binding protein, OpuCC (opuCC, PA3889)

Organism: Pseudomonas aeruginosa PAO1
Location: Cytoplasmic Membrane
General function: transport, glycine betaine transport, cellular hyperosmotic salinity response, amino-acid betaine transport
Specific function: transporter activity, carnitine transmembrane transporter activity